EC 3.1.6.15: N-sulfoglucosamine-3-sulfatase (BRENDA)
Reaction: D-GlcNsulfo-3-sulfate + H2O = D-GlcNsulfo + sulfate
Class: Hydrolases > Acting on ester bonds > Sulfuric-ester hydrolases
Synonyms: chondroitinsulfatase

Protein:
- Homo sapiens [Leder 1980]

Natural substrates and products:
- N2-sulfo-D-glucosamine 3-sulfate units + H2O -> ? (of heparin); Homo sapiens [Leder 1980]

Substrates and products:
- not: 4- and 6-O-sulfate esters; Homo sapiens [Leder 1980]
- methyl-2-deoxy-2-sulfamino-alpha-D-glucopyranoside 3-sulfate + H2O -> methyl-2-deoxy-2-sulfamino-alpha-D-glucopyranoside + sulfate; Homo sapiens [Leder 1980]
- N2-sulfo-D-glucosamine 3-sulfate unit + H2O -> D-glucosamine units + sulfate (of heparin; product: of heparin); Homo sapiens [Leder 1980]

Inhibitors (-):
- PO43- (50% reduction of activity at 0.1 mM); Homo sapiens [Leder 1980]
- SO42- (50% reduction of activity at 0.8 mM); Homo sapiens [Leder 1980]

Source tissue:
- fibroblast; Homo sapiens [Leder 1980]
- urine; Homo sapiens [Leder 1980]

pH optimum:
- 6.3; Homo sapiens [Leder 1980]

pH range:
- 5-7.2 (less than 60% of maximal activity above and below); Homo sapiens [Leder 1980]

Temperature optimum:
- 37 °C (assay at); Homo sapiens [Leder 1980]

Purification:
- 70fold; Homo sapiens [Leder 1980]

References:
[Leder 1980] Leder, I.G. A novel 3-O sulfatase from human urine acting on methyl-2-deoxy-2-sulfamid-alpha-D-glucopyranoside 3-sulfate (1980), Biochem. Biophys. Res. Commun., 94, 1183-1189.